U2 snRNP (U2 snRNP [nucleoplasm])
Signalling relations curated in SPIKE. Organism: Homo sapiens.
Generated from Reactome U2_snRNP__nucleoplasm_1

- Complex with members: SNRPB2, SF3A, PHF5A, SNRPA1, snRNP Sm core complex, SF3B, SF3B5
- Member of: Spliceosomal active C complex with lariat containi (complex)